NAD salvage pathway V (PNC V cycle) (MetaCyc pathway; reactions matched in BKMS-react)

1. ATP + deamido-NAD+ + L-glutamine + H2O = AMP + diphosphate + NAD+ + L-glutamate
   enzyme: NAD+ synthase (EC 6.3.1.5) [Escherichia coli K-12 nadE; Bacillus subtilis subsp. subtilis str. 168 nadE]; NAD+ synthase (glutamine-hydrolysing) (EC 6.3.5.1) [Homo sapiens NADSYN1; Mus musculus Nadsyn1; Saccharomyces cerevisiae S288C QNS1; Arabidopsis thaliana At1g55090]
   note: natural substrates, nucleotide
   ids: KEGG R00257; MetaCyc NAD-SYNTH-GLN-RXN; BRENDA BR147
2. nicotinate + 5-phospho-alpha-D-ribose 1-diphosphate + ATP + H2O = beta-nicotinate D-ribonucleotide + diphosphate + ADP + phosphate
   enzyme: nicotinate phosphoribosyltransferase (EC 6.3.4.21) [Homo sapiens NAPRT; Mus musculus Naprt; Saccharomyces cerevisiae S288C NPT1; Escherichia coli K-12 pncB; Arabidopsis thaliana NAPRT1, NAPRT2; Bacillus subtilis subsp. subtilis str. 168 pncB]
   note: natural substrates, nucleotide
   ids: KEGG R01724; MetaCyc NICOTINATEPRIBOSYLTRANS-RXN; BRENDA BR47484
3. [histone]-N6-acetyl-L-lysine + NAD+ + H2O = [histone]-L-lysine + 2''-O-acetyl-ADP-ribose + nicotinamide
   enzyme: protein acetyllysine N-acetyltransferase (EC 2.3.1.286) [Homo sapiens SIRT1, SIRT2, SIRT3, SIRT4, SIRT6, SIRT7; Mus musculus Sirt1, Sirt2, Sirt3, Sirt4, Sirt6, Sirt7; Saccharomyces cerevisiae S288C HST1, HST2, HST3, HST4, SIR2; Escherichia coli K-12 cobB; Arabidopsis thaliana SRT1, SRT2; Bacillus subtilis subsp. subtilis str. 168 srtN]
   note: natural substrates, protein
   ids: MetaCyc RXN-15025
4. ATP + beta-nicotinate D-ribonucleotide = diphosphate + deamido-NAD+
   enzyme: nicotinamide-nucleotide adenylyltransferase (EC 2.7.7.1) [Homo sapiens NMNAT1, NMNAT2, NMNAT3; Mus musculus Nmnat1, Nmnat2, Nmnat3; Saccharomyces cerevisiae S288C NMA1, NMA2, POF1; Escherichia coli K-12 nadR; Arabidopsis thaliana NMNAT]; nicotinate-nucleotide adenylyltransferase (EC 2.7.7.18) [Homo sapiens NMNAT1, NMNAT2, NMNAT3; Mus musculus Nmnat1, Nmnat2, Nmnat3; Saccharomyces cerevisiae S288C NMA1, NMA2; Escherichia coli K-12 nadD; Arabidopsis thaliana NMNAT; Bacillus subtilis subsp. subtilis str. 168 nadD]
   note: natural substrates
   ids: KEGG R03005; MetaCyc NICONUCADENYLYLTRAN-RXN; SABIO-RK 11646,2857; BRENDA BR47865
5. nicotinamide + H2O = nicotinate + NH3
   enzyme: aryl-acylamidase (EC 3.5.1.13); nicotinamidase (EC 3.5.1.19) [Saccharomyces cerevisiae S288C PNC1; Escherichia coli K-12 pncA; Arabidopsis thaliana NIC1, NIC2, NIC3]; amidase (EC 3.5.1.4) [Saccharomyces cerevisiae S288C AMD2; Arabidopsis thaliana AMI1, At4g34880]
   note: natural substrates
   ids: KEGG R01268; MetaCyc NICOTINAMID-RXN; BRENDA BR26099
Gene names in square brackets are Swiss-Prot proteins with that EC number.